# Phenoxyethanol (NF)
KEGG drug D08359
Also called: Fungal Terminator [veterinary] (TN)

Properties:
* Formula: C8H10O2
* Exact mass: 138.0681
* Mol weight: 138.16

Efficacy:
* Antiseptic, Pharmaceutic aid (preservative)

Cross-references:
* CAS: 122-99-6
* PubChem: 135626617
* PDB-CCD: 268[PDBj]
* LigandBox: D08359
